Growth factor- and cytokine-regulated pathways are activated during liver regeneration
Genomics of liver transplant injury and regeneration. Sohaib Khalid Hashmi, et al. Transplant Rev (Orlando). ;29(1):23-32. PMC4155023, Fig. 3

Growth factor- and cytokine-regulated pathways are activated during liver regeneration. A. The growth factor-mediated pathway. Vascular endothelial growth factor (VEGF) binds to endothelial cells, which triggers the release of the hepatocyte growth factor (HGF) precursor, pro-HGF, from stellate cells. The urokinase-type plasminogen activator (uPA) and plasminogen proteases cleave pro-HGF, which releases HGF. HGF binds to the Met receptor on hepatocytes to activate the phosphatidylinositol 3-kinase (PI3K), AKT and S6 kinase signal-transduction pathways. HGF signaling releases transforming growth factor (TGF) α and other downstream signals that are shared with the cytokine-mediated pathway, such as AP1, Jun amino-terminal kinase (JNK), phosphorylated extracellular signal-regulated kinases (pERKs), CCAAT-enhancer-binding protein (C/EBP) β and insulin-like-growth factor-binding protein (IGFBP) 1. These factors are proposed to activate target of rapamycin (TOR), although this remains to be established, and this leads to cell-cycle transition by increasing the expression of cyclins D and E and reducing p27 levels. B, The cytokine-mediated pathway. Molecules that are crucial for innate immunity, including lipopolysaccharide (LPS), complement factors C3a and C5a and intercellular adhesion molecules (ICAMs), activate Kupffer cells, which produce tumor necrosis factor (TNF)α. This, in turn, up-regulates the expression of interleukin (IL)-6 by Kupffer cells. TNFα and IL-6 activate neighboring hepatocytes, which causes signal transducer and activator of transcription (STAT) 3 activation and the expression of stem-cell factor (SCF) and several proteins that are shared with the growth factor-mediated pathway. Various inhibitory proteins that are important for terminating liver regeneration are also activated (shown in orange), including TGFβ (which is produced by stellate cells), plasminogen activator inhibitor (PAI), suppressor of cytokine signaling-3 (SOCS3) and p27 and other cyclin-dependent kinase inhibitors, and their effects on the two pathways are shown. Cell-surface receptors are shown in red. Reprinted by permission from Macmillan Publishers Limited: Nature Reviews Molecular Cell Biology [], copyright (2004).

Text mining of the figure suggests these Homo sapiens genes: PLG, CCND1, UNK, C3, STAT3, SOCS3
